Organism: Homo sapiens
Source: CellChatDB, pathway

Members (3):
- ADIPOQ, ADIPOR1, ADIPOR2

Category: ADIPONECTIN